Automatic matches of the figure's words to Homo sapiens gene names (unchecked): KLF15, EBP, PPARA, TFEB

Caption: The Figure depicts the major metabolic pathways activated during fasting and transcription factors involved in each of them. Gluconeogenesis precursors are supplied by muscle-derived amino acids and adipose tissue-derived glycerol. Shunting of these gluconeogenic precursors as well as gluconeogenesis itself are regulated transcriptionally. Ketogenesis mainly relies on fatty acid oxidation for its precursor – acetyl-CoA. Thus, TFs which regulate fatty acid oxidation often has an effect on ketogenesis. Accordingly, some of these TFs were directly implicated in ketogenesis. We determined the involvement of a TF in regulating a pathway based on evidence showing that the TF induces genes involved in the pathway and/or evidence showing that the metabolic output of the pathway is affected when the TF is inhibited or activated. (C/EBP - CCAAT enhancer binding protein, CREB - cAMP responsive element binding protein, CREBH - cAMP responsive element binding protein H, FoxA – forkhead box transcription factor class A, FoxO – forkhead box transcription factor class O, GR – glucocorticoid receptor, HNF –hepatocyte nuclear factor, KLF15 - kruppel-like Factor 15, NR4A – nuclear receptor subfamily 4 group A, PLZF - promyelocytic Leukemia Zinc Finger Protein, PPARα - peroxisome proliferator-activated receptor α, TFEB – transcription factor EB, TR – thyroid hormone receptor)
Paper: Transcriptional and chromatin regulation during fasting – The genomic era. Ido Goldstein, et al. Trends Endocrinol Metab. ;26(12):699-710. PMC4673016, F1
Pathway figure: Transcriptional and chromatin regulation during fasting – The genomic era
